Possible Homo sapiens genes, matched automatically to the figure's text: EGFR, SHE, GRB2, MTOR, BAD, MDM2, RAI1

Caption: Rationale for targeting both the Ras/Raf/MEK/ERK and Ras/PI3K/PTEN/Akt/mTOR pathways for suppressing cancer growth. (a) The Ras/Raf/MEK/ERK and Ras/PI3K/PTEN/Akt/mTOR pathways are both activated by upstream receptor ligation and frequently co-regulate many downstream targets in parallel. Thus for effective elimination of many cancers or prevention of aging, it may be necessary to target both signaling pathways. Activation of these pathways could also result in increased transcription of many genes that promote cellular growth and malignant transformation. (b) Inhibition of mTOR can result in the induction of autophagy, which is a very important mechanism of cell death, especially in solid tumors. (c) As described previously, both the Ras/Raf/MEK/ERK and Ras/PI3K/ PTEN/Akt/mTOR pathways regulate the activity of apoptotic proteins by post-translational mechanisms. Targeting this pathway may also contribute to the induction of apoptosis. Signaling molecules promoting phosphorylation events are indicated in green. Stimulatory signaling events are indicted in green lines with a green arrow before the target of the phophorylation. Small-molecule inhibitors are indicated in red. Inhibitory phosphorylation events are indicated in red lines with a block on the end before the target of the inhibition. Inhibitory signaling or proapoptotic molecules or inactivated molecules are indicated in yellow. A growth factor and a growth factor receptor are indicated in purple. Active transcription factors are indicated in purple diamonds. Inactivated transcription factors are indicated in yellow diamonds. (Reproduced with permission: Chappell WH, Steelman LS, Long JM, Kempf RC, Abrams SL, Franklin RA, Bäsecke J, Stivala F, Donia M, Fagone P, Malaponte G, Mazzarino MC, Nicoletti F, Libra M, Maksimovic-Ivanic D, Mijatovic S, Montalto G, Cervello M, Laidler P, Milella M, Tafuri A, Bonati A, Evangelisti C, Cocco L, Martelli AM, McCubrey JA. Ras/Raf/MEK/ERK and PI3K/PTEN/Akt/mTOR inhibitors: rationale and importance to inhibiting these pathways in human health. Oncotarget. 2011 Mar; 2(3): 135–164). A full color version of this figure is available at Eye online.
Paper: Neuro-ophthalmic side effects of molecularly targeted cancer drugs. M T Bhatti, et al. Eye (Lond). 2018 Feb;32(2):287-301. PMC5811730, Figure 3
Pathway figure: Rationale for targeting both the Ras/Raf/MEK/ERK and Ras/PI3K/PTEN/Akt/mTOR pathways for suppressing cancer growth
